MNXR175161: xenobiotic-transporting ATPase

Reaction: H(+) [side 1] + ADP [side 1] + cephalexin [side 2] + phosphate [side 1] = ATP [side 1] + cephalexin [side 1] + H2O [side 1]
Mass and charge balanced. Transport between compartments.
EC numbers: 3.6.3.44 (Transferred entry: 7.6.2.2)

The same reaction in each source database:
- ModelSEED rxn18859 (xenobiotic-transporting ATPase; 3.6.3.44-RXN.ce.metaexp.CPD-9227_CPD-9227; ATP phosphohydrolase (steroid-exporting); ATP phosphohydrolase (xenobiotic-exporting); MDR protein; P-glycoprotein; PDR protein; multidrug-resistance protein; pleiotropic-drug-resistance protein; steroid-transporting ATPase): H2O [inside] + ATP [inside] + Cefalexin [inside] = ADP [inside] + Phosphate [inside] + H+ [inside] + Cefalexin [outside]
